# BCAS3
Organism: Homo sapiens
Identifier: Q9H6U6
Protein name: BCAS3 microtubule associated cell migration factor

Regulation collected from pathway and interaction resources:
Signalling regulators without a cited paper, each activates BCAS3: MTA1 [Wang]
E2F4 (Transcription factor E2F4) regulates transcription of BCAS3 [HTRIdb; PMID 17531812]
FOXA1 (Hepatocyte nuclear factor 3-alpha) regulates transcription of BCAS3 [PAZAR, ReMap, DoRothEA confidence B; PMID 21572391]
FOXP3 (Forkhead box protein P3) regulates transcription of BCAS3 [HTRIdb; PMID 20554955]
GATA3 (Trans-acting T-cell-specific transcription factor GATA-3) induces transcription of BCAS3 [IntAct, PAZAR, ReMap, DoRothEA confidence A; PMID 26028330]
MTA1 (Metastasis-associated protein MTA1) induces transcription of BCAS3 [ExTRI, TRRUST; PMID 16617102]
MTA3 (Metastasis-associated protein MTA3) induces transcription of BCAS3 [IntAct; PMID 26028330]
STAT6 (Signal transducer and activator of transcription 6) regulates transcription of BCAS3 [PAZAR; PMID 21828071]
Binding partners, no direction known: PHAF1 [HINT, IntAct; PMID 33961781, 31515488]

Intercellular roles and location: intracellular